Curated chemical-gene interactions, Comparative Toxicogenomics Database
Organism: Anopheles gambiae

Interactions in context:
- ACE1 protein results in increased metabolism of the compound analog (PMID 19607916)

Compound: propionylthiocholine (MeSH C009063)
